2'-deoxyadenosine (Homo sapiens): relations recorded in Recon X
Pathway Commons derived these pairs by rule from the database's reactions. Any PMIDs belong to those reactions, and may not test the pair.

2'-deoxyadenosine is produced from 2'-deoxyadenosine 5'-monophosphate(2-) [PMID 1637327, 2129526, 2344353, 3036115, 8450671, 10364222 and 2 more]; 2-deoxy-D-ribofuranose 1-phosphate(2-) [PMID 6087295, 9305963]; adenine [PMID 6087295, 9305963].
2'-deoxyadenosine is used to produce 2'-deoxyadenosine 5'-monophosphate(2-) [PMID 227870, 2539852, 2844225, 2845866, 2999129, 6281270 and 5 more]; 2'-deoxyinosine [PMID 3182793, 12381379, 15016824]; 2-deoxy-D-ribofuranose 1-phosphate(2-) [PMID 6087295, 9305963]; adenine [PMID 6087295, 9305963]; ammonium [PMID 3182793, 12381379, 15016824].
2'-deoxyadenosine reacts with hydrogenphosphate [PMID 6087295, 9305963].